Organism: Mus musculus
Source: PhosphoSitePlus regulatory sites

Modified sites with a known effect (1):
- S86 phosphorylation: AFFGRTSsGKSSVIN | domain Dynamin_N | function: enzymatic activity, inhibited | process: apoptosis, induced | PMID 30659190

Protein: Mfn1 (mitofusin 1)
Protein type: EC 3.6.5.-; Hydrolase; Membrane protein, integral; Membrane protein, multi-pass; Mitochondrial
UniProt: Q811U4
